# anastral spindle 1
KEGG ortholog K16714
Symbol: ANA1

Functional classification
  KEGG Orthology (KO) > Brite Hierarchies > Protein families: genetic information processing > Chromosome and associated proteins
  Chromosome and associated proteins > Eukaryotic type > Centrosome formation proteins > Centrosome duplication proteins > Centriole replication proteins

Genes in model organisms
  Drosophila melanogaster (fruit fly): ana1

References
  Dobbelaere J et al. A genome-wide RNAi screen to dissect centriole duplication and centrosome maturation in Drosophila. PLoS Biol 6:e224 (2008) doi:10.1371/journal.pbio.0060224
